A lipid-related gene of Macaca mulatta (LIPID MAPS Proteome Database).

Similarity: Belongs to the G-protein coupled receptor 1 family.
KEGG pathways: Neuroactive ligand-receptor interaction; Staphylococcus aureus infection
GO function: N-formyl peptide receptor activity (IEA)
GO component: integral component of membrane (IEA)

This is FPR3, formyl peptide receptor 3 (Macaca mulatta).